Organism: Homo sapiens
Category: Metabolite Pathway / Drug Action

Compounds and other labels in the diagram
Gliclazide

Pathway: Gliclazide Drug Metabolism Action Pathway (SMP0143541)